MNXR135402: acyl-CoA:malonyl-CoA C-acyltransferase(decarboxylating, oxoacyl- and

Reaction: acetyl-CoA (MNXM1104266) [side 1] + malonyl-CoA (MNXM1106093) [side 2] + NADPH (MNXM738702) [side 2] = CO2 (MNXM13) [side 2] + NADP(+) (MNXM5) [side 2] + Higher fatty acid (MNXM726859) [side 1] + CoA (MNXM727276) [side 2]
Not balanced or not checked. Transport between compartments.
Compounds:
- acetyl-CoA (MNXM1104266; chebi:57288), C23H34N7O17P3S, charge -4, SMILES CC(=O)SCCNC(=O)CCNC(=O)[C@H](O)C(C)(C)COP(=O)([O-])OP(=O)([O-])OC[C@H]1O[C@@H](N2C=NC3=C2N=CN=C3N)[C@H](O)[C@@H]1OP(=O)([O-])[O-]
- malonyl-CoA (MNXM1106093; chebi:57384), C24H33N7O19P3S, charge -5, SMILES CC(C)(COP(=O)([O-])OP(=O)([O-])OC[C@H]1O[C@@H](N2C=NC3=C2N=CN=C3N)[C@H](O)[C@@H]1OP(=O)([O-])[O-])[C@@H](O)C(=O)NCCC(=O)NCCSC(=O)CC(=O)[O-]
- NADPH (MNXM738702; chebi:57783), C21H26N7O17P3, charge -4, SMILES NC(=O)C1=CN([C@@H]2O[C@H](COP(=O)([O-])OP(=O)([O-])OC[C@H]3O[C@@H](N4C=NC5=C4N=CN=C5N)[C@H](OP(=O)([O-])[O-])[C@@H]3O)[C@@H](O)[C@H]2O)C=CC1
- CO2 (MNXM13; chebi:16526), CO2, charge 0, SMILES O=C=O
- NADP(+) (MNXM5; chebi:58349), C21H25N7O17P3, charge -3, SMILES NC(=O)C1=CC=C[N+]([C@@H]2O[C@H](COP(=O)([O-])OP(=O)([O-])OC[C@H]3O[C@@H](N4C=NC5=C4N=CN=C5N)[C@H](OP(=O)([O-])[O-])[C@@H]3O)[C@@H](O)[C@H]2O)=C1
- Higher fatty acid (MNXM726859; seedM:cpd00487), C3H5O2*, charge 0, SMILES [*]CCC(=O)O
- CoA (MNXM727276; chebi:57287), C21H32N7O16P3S, charge -4, SMILES CC(C)(COP(=O)([O-])OP(=O)([O-])OC[C@H]1O[C@@H](N2C=NC3=C2N=CN=C3N)[C@H](O)[C@@H]1OP(=O)([O-])[O-])[C@@H](O)C(=O)NCCC(=O)NCCS
EC numbers: 2.3.1.85 (fatty-acid synthase system)

The same reaction in each source database:
- ModelSEED rxn06876 (acyl-CoA:malonyl-CoA C-acyltransferase(decarboxylating, oxoacyl- and; enoyl-reducing and thioester-hydrolysing)): NADPH [inside] + Acetyl-CoA [outside] + H+ [inside] + Malonyl-CoA [inside] = NADP [inside] + CoA [inside] + CO2 [inside] + Higher fatty acid [outside]
